Pathway figure: IGF system: receptors, ligands, and signaling pathways
Paper: PPAR-γ Agonists and Their Effects on IGF-I Receptor Signaling: Implications for Cancer. A. Belfiore, et al. PPAR Res. 2009;2009:830501. PMC2709717, F1
Text mining of the figure suggests these Mus musculus genes: ras, Tsc2, Tsc1

Caption: The IGF system: receptors, ligands, and signaling pathways. (a) Schematic representation of the major receptors and ligands involved in the IGF system. Insulin receptor isoforms (IR-A or IR-B) binds insulin with high affinity, while IGF-I receptor (IGF-IR) binds IGF-I and IGF-II (left). In cells expressing both IR and IGF-IR, IR hemireceptors may heterodimerize with IGF-IR hemireceptors, leading to the formation of hybrid IR/IGF-IRs (HRs), which bind IGF-I and IGF-II with high affinity and insulin with a much lower affinity (right). (b) The IGF system signaling pathways. Schematic representation of the two major signaling pathways involved in IGF system. IGF-I, IGF-II, and insulin bind to their cognate receptors, leading to the activation of the PI3K/Akt/mTOR pathway and of the Ras/Raf-1/MEK/ERK pathway.
